OAS1: innate immunity interactions
Curated in InnateDB. Organism: Homo sapiens.

Complex of 3 interactors (physical association; OAS1 dna). electrophoretic mobility supershift assay, fibrosarcoma cell line, PMID 15668228
IRF1 physically interacts with OAS1 (physical interaction; OAS1 dna). electrophoretic mobility supershift assay, epithelial cell, cervical carcinoma cell, PMID 10319996
OAS1 interacts with ACTN1 (physical association). two hybrid, PMID 25416956
OAS1 interacts with IRF9 (physical association; OAS1 dna). electrophoretic mobility supershift assay, myeloblast, promyelocytic leukemia cell line, PMID 15978943; electrophoretic mobility supershift assay, epithelial cell, hepatoma cell line, PMID 11162614; electrophoretic mobility supershift assay, PMID 10497156